Relations of Homo sapiens IFNAR1 in Comparative Toxicogenomics Database, through Pathway Commons
Pathway Commons computed the links between genes from records about chemicals. Many just mean that two genes share a chemical or a treatment in the cited papers.

IFNAR1 has its expression controlled by IFNA1; IFNA13; IFNB1.
IFNAR1 is affected by 2-naphthylamine [PMID 18247414]; 5-fluorouracil [PMID 17088986]; Copper [PMID 30911355]; Glyphosate [PMID 31295307]; Nicotine [PMID 18247414]; Zinc deficiency [PMID 18316168]; all-trans-retinoic acid [PMID 33167477]; amantadine [PMID 16756086]; benzo[a]pyrene [PMID 18247414]; chelator [PMID 30911355]; curcumin [PMID 17979888]; cyclosporin A [PMID 25562108]; doxorubicin [PMID 29803840]; genistein [PMID 22228119]; methylmercury chloride [PMID 28001369]; nickel atom [PMID 23195993]; paracetamol [PMID 21420995]; quercetin [PMID 21632981]; valproic acid [PMID 21427059, 23179753].